The PI3K/AKT signaling pathway
Research progress on the PI3K/AKT signaling pathway in gynecological cancer. Xiang Shi, et al. Mol Med Rep. 2019 Jun;19(6):4529-4535. PMC6522820, F1

Schematic of the PI3K/AKT signaling pathway. RTK recruits PI3K following activation and phosphorylation, and phosphorylates PtdIns (,) P2 to PtdIns (–) P3, which activates AKT by recruiting PDK1 to the PH domain of AKT, thereby activating the entire pathway and regulating cell growth. PI3K, phosphatidylinositol 3-kinase; AKT, protein kinase B; RTK, receptor tyrosine kinase; PtdIns, phosphatidylinositol; PDK1, 3-phosphoinositol-dependent protein kinase-1; PH, plekstrin homology; PTEN, phosphatase and tensin homolog; PDGF, platelet derived growth factor; IGF, insulin-like growth factor; EGF, epidermal growth factor.

Text mining of the figure suggests these Homo sapiens genes: EGF, PDK1, PTEN
